Basics of the canonical Wnt signaling pathway
Interplay between tumor cells and immune cells of the colorectal cancer tumor microenvironment: Wnt/β-catenin pathway. Aisha Saleh Janeeh, et al. Front Immunol. 2025;16(NA). PMC12213698, F1

Basics of the canonical Wnt signaling pathway. (A) In the absence of Wnt ligand, β-catenin is tagged for phosphorylation by the destruction complex (APC, AXIN, CK1, GSK3β) and proteasomal degradation. (B) In the presence of Wnt ligand, β-catenin escapes degradation, accumulates in the cytoplasm and translocates to nucleus to activate Wnt target genes. Created with BioRender.com

Candidate Homo sapiens genes, from OCR of the figure and alias matching: IL1B, LRP5, LRP6, CTNNB1, APC, IL4, CD4, IFNG
